Relations of Homo sapiens RIBC2 in Comparative Toxicogenomics Database, through Pathway Commons

RIBC2 is affected by 2,3,7,8-tetrachlorodibenzodioxine [PMID 26159488]; BKM120 [PMID 36139627]; Licochalcone B [PMID 33647349]; N(alpha)-methyl-L-tryptophan [PMID 31054353]; Resveratrol [PMID 19167446]; aflatoxin B1 [PMID 22100608]; benzo[a]pyrene [PMID 27901495, 32234424]; bisphenol A [PMID 20170705]; cisplatin [PMID 27594783]; copper(II) sulfate [PMID 19549813]; coumestrol [PMID 19167446]; dioxygen [PMID 26516004]; endosulfan [PMID 26159488]; iron dichloride [PMID 35984750]; menadione [PMID 20044591]; paracetamol [PMID 22230336]; perfluorononanoic acid [PMID 25812627]; perfluorooctanoic acid [PMID 25812627]; sodium arsenite [PMID 25879800, 28589171, 28595984, 34032870]; sotorasib [PMID 36139627]; trametinib [PMID 36139627]; urethane [PMID 28818685]; zearalenone [PMID 19371625].